Reaction: (S)-3-methyl-2-oxopentanoate [side 1] = (S)-3-methyl-2-oxopentanoate [side 2]
Mass and charge balanced. Transport between compartments.
Compounds:
- (S)-3-methyl-2-oxopentanoate (MNXM1363845; chebi:35146), C6H9O3, charge -1, SMILES CC[C@H](C)C(=O)C(=O)[O-]

The same reaction in each source database:
- ModelSEED: 3MOP [inside] = 3MOP [outside]
- VMH: 3-methyl-2-oxopentanoate [extracellular] => 3-methyl-2-oxopentanoate [cytosol]
- VMH: 3-methyl-2-oxopentanoate [extracellular] => 3-methyl-2-oxopentanoate [periplasm]

Names: Transport of 3-methyl-2-oxopentanoate, mitochondrial; 3-Methyl-2-oxopentanoate transport, diffusion; 3mop reversible trasport; Transport of 3-methyl-2-oxopentanoate; U137b; 3MOPt

Source identifiers: ModelSEED rxn09798, ModelSEED rxn11317, VMH 3MOPte, VMH 3MOPtex
MetaNetX MNXR198590
